MNXR103203: Prostaglandine E2 transport (ATP-dependent)

Reaction: H(+) (MNXM1) [side 1] + ADP (MNXM40333) [side 1] + prostaglandin E2 (MNXM661) [side 2] + phosphate (MNXM9) [side 1] = ATP (MNXM3) [side 1] + prostaglandin E2 (MNXM661) [side 1] + H2O (WATER) [side 1]
Mass and charge balanced. Transport between compartments.

The same reaction in each source database:
- BiGG PROSTGE2t3 (Prostaglandine E2 transport (ATP-dependent)): ADP C10H12N5O10P2 [cytosol] + H+ [cytosol] + Phosphate [cytosol] + Prostaglandin E2 [extracellular] = ATP C10H12N5O13P3 [cytosol] + H2O H2O [cytosol] + Prostaglandin E2 [cytosol]
- VMH PROSTGE2t3: Water [cytosol] + ATP [cytosol] + prostaglandin E2(1-) [cytosol] => h [cytosol] + ADP [cytosol] + hydrogenphosphate [cytosol] + prostaglandin E2(1-) [extracellular]
